Curated chemical-gene interactions, Comparative Toxicogenomics Database
Organism: Mus musculus

The compound results in increased expression of mRNA:
- Il2, Il5, Il6 (PMID 9328138)
- Fos, Jun (PMID 11568973)
- Tnf (PMID 10755710)

The compound results in increased expression of protein:
- Tnf (PMID 10755710)

Interactions in context:
- [the compound co-treated with IFNG protein] results in increased expression of CREB1 protein (PMID 10755711)
- 2-(2-amino-3-methoxyphenyl)-4H-1-benzopyran-4-one inhibits the reaction [the compound results in increased expression of FOS mRNA] (PMID 11568973)
- Dactinomycin inhibits the reaction [the compound results in increased expression of FOS mRNA] (PMID 11568973)
- Ro 31-8220 inhibits the reaction [the compound results in increased expression of FOS mRNA] (PMID 11568973)
- [the compound co-treated with IFNG protein] results in increased expression of JUNB protein (PMID 10755711)
- [the compound co-treated with IFNG protein] results in increased expression of JUN protein (PMID 10755711)
- [the compound co-treated with IFNG protein] results in increased expression of NFKB1 protein (PMID 10755711)
- the compound promotes the reaction [IFNG protein results in increased expression of TNF protein] (PMID 10755710, 10755711)
- 2-(2-amino-3-methoxyphenyl)-4H-1-benzopyran-4-one inhibits the reaction [the compound results in increased expression of JUN mRNA] (PMID 11568973)
- Dactinomycin inhibits the reaction [the compound results in increased expression of JUN mRNA] (PMID 11568973)
- Ro 31-8220 inhibits the reaction [the compound results in increased expression of JUN mRNA] (PMID 11568973)

Compound: beryllium sulfate (MeSH C020711)
